RHEA:47536: 3-oxochenodeoxycholate + NADPH + H(+) = isochenodeoxycholate + NADP(+)

Left side:
- 3-oxochenodeoxycholate [7α-hydroxy-3-oxo-5β-cholan-24-oate]: CHEBI:87731; formula C24H37O4, charge -1; SMILES C[C@H](CCC(=O)[O-])[C@H]1CC[C@H]2[C@@H]3[C@H](O)C[C@@H]4CC(=O)CC[C@]4(C)[C@H]3CC[C@]12C
- NADPH [NADPH(4−)]: CHEBI:57783; formula C21H26N7O17P3, charge -4; SMILES NC(=O)C1=CN([C@@H]2O[C@H](COP(=O)([O-])OP(=O)([O-])OC[C@H]3O[C@@H](n4cnc5c(N)ncnc54)[C@H](OP(=O)([O-])[O-])[C@@H]3O)[C@@H](O)[C@H]2O)C=CC1
- H(+) [hydron]: CHEBI:15378; formula H, charge 1; SMILES [H+]
Right side:
- isochenodeoxycholate [3β,7α-dihydroxy-5β-cholan-24-oate]: CHEBI:87730; formula C24H39O4, charge -1; SMILES C[C@H](CCC(=O)[O-])[C@H]1CC[C@H]2[C@@H]3[C@H](O)C[C@@H]4C[C@@H](O)CC[C@]4(C)[C@H]3CC[C@]12C
- NADP(+) [NADP(3−)]: CHEBI:58349; formula C21H25N7O17P3, charge -3; SMILES NC(=O)c1ccc[n+]([C@@H]2O[C@H](COP(=O)([O-])OP(=O)([O-])OC[C@H]3O[C@@H](n4cnc5c(N)ncnc54)[C@H](OP(=O)([O-])[O-])[C@@H]3O)[C@@H](O)[C@H]2O)c1
Reaction SMILES (left to right): [H][C@@]12CC(=O)CC[C@]1(C)[C@@]1([H])CC[C@@]3(C)[C@@]([H])(CC[C@]3([H])[C@H](C)CCC(=O)[O-])[C@]1([H])[C@H](O)C2.NC(=O)C1=CN([C@@H]2O[C@H](COP(=O)([O-])OP(=O)([O-])OC[C@H]3O[C@@H](N4C=NC5=C4N=CN=C5N)[C@H](OP(=O)([O-])[O-])[C@@H]3O)[C@@H](O)[C@H]2O)C=CC1.[H+]>>[H][C@@]12C[C@@H](O)CC[C@]1(C)[C@@]1([H])CC[C@@]3(C)[C@@]([H])(CC[C@]3([H])[C@H](C)CCC(=O)[O-])[C@]1([H])[C@H](O)C2.NC(=O)C1=CC=C[N+]([C@@H]2O[C@H](COP(=O)([O-])OP(=O)([O-])OC[C@H]3O[C@@H](N4C=NC5=C4N=CN=C5N)[C@H](OP(=O)([O-])[O-])[C@@H]3O)[C@@H](O)[C@H]2O)=C1
Status: approved, chemically balanced.

Enzymes curated in Swiss-Prot (1 proteins, 1 organisms):
- Mediterraneibacter gnavus (strain ATCC 29149 / DSM 114966 / JCM 6515 / VPI C7-9) (Ruminococcus gnavus): RUMGNA_00694, 3beta-hydroxysteroid dehydrogenase (A7AZH2; physiological direction left-to-right; experimental; PMID:26192599)

Literature: PMID:26192599
